# extracellular matrix
Organism: Homo sapiens
Source: Ramilowski location, location

Members (162):
- ADAMTS10, ADAMTSL1, ADAMTSL3, ADAMTSL4, AGRN, AMBN, AMELX, AMELY, ANG, ANXA2, ASPN, BCAN, BMP1, BMP4, CALR, CILP, COCH, COL16A1, COL17A1, COL21A1, COL22A1, COL26A1, COL27A1, COL28A1, COL4A1, COL4A2, COL4A3, COL4A4, COL4A5, COL4A6, COL6A2, COL7A1, COL8A1, COL8A2, COMP, CPA6, CPZ, CRTAC1, DCN, DMP1, DSPP, ECM1, ECM2, EGFL6, ELN, EMID1, EMILIN1, EMILIN2, ENAM, FBLN1
- FBLN2, FBN1, FBN2, FBN3, FMOD, FN1, FREM1, HAPLN1, HMCN1, HPSE2, HSPG2, LAD1, LAMA1, LAMA2, LAMA3, LAMA4, LAMA5, LAMB1, LAMB2, LAMB3, LAMB4, LAMC1, LAMC2, LAMC3, LGALS1, LGALS3BP, LOXL2, LTBP4, MATN1, MEPE, MFAP1, MFAP2, MFAP4, MFAP5, MMP1, MMP10, MMP11, MMP12, MMP13, MMP16, MMP17, MMP2, MMP25, MMP26, MMP28, MMP3, MMP7, MMP8, MMP9, MMRN2
- NID1, NID2, NTN4, OTOA, PODN, POSTN, PRELP, PRSS36, PXDN, RBP3, RPTN, SBSPON, SERPINA1, SFTPA1, SFTPA2, SFTPD, SMOC1, SMOC2, SOST, SPARC, SPOCK1, SPOCK2, SPOCK3, TECTA, TECTB, TFF3, TGFB1, TGFBI, TIMP3, TINAG, TNC, TNN, TNR, TNXB, VCAN, VWA1, VWC2, VWF, WNT1, WNT10A, WNT10B, WNT11, WNT16, WNT2, WNT2B, WNT3, WNT3A, WNT4, WNT5A, WNT5B
- WNT6, WNT7A, WNT7B, WNT8A, WNT8B, WNT9A, WNT9B, ZG16, ZP1, ZP2, ZP3, ZP4